Drug: Reboxetine (INN)
KEGG drug D08472
Also called: Edronax (TN)

Properties
* Formula: C19H23NO3
* Exact mass: 313.1678
* Mol weight: 313.3908

Efficacy
* Antidepressant, Selective noradrenaline reuptake inhibitor (NRI)

Targets
* SLC6A2 (NAT1)

Pathways of the targets
* Synaptic vesicle cycle (hsa04721)

Interactions
* Drug interaction

Class
* Neuropsychiatric agent
* DG03085  Selective norepinephrine reuptake inhibitor (NRI)

Classification
* Anatomical Therapeutic Chemical (ATC) classification > N NERVOUS SYSTEM > N06 PSYCHOANALEPTICS > N06A ANTIDEPRESSANTS > N06AX Other antidepressants > N06AX18 Reboxetine
* Drug groups > Neuropsychiatric agent > DG03085  Selective norepinephrine reuptake inhibitor (NRI) > DG00961  Reboxetine
* Target-based classification of drugs > Transporters > Solute carrier family > SLC6 > SLC6A2 (NAT1)

Comment
* ATC code: N06AX18
* Chemical structure group: DG00961

Cross-references
* PubChem: 96025158
* PDB-CCD: 41X[PDBj]
* LigandBox: D08472
